Pentose and glucuronate interconversion in Escherichia coli O9:H4 (strain HS)

Class: Carbohydrate metabolism

Member: Altronate oxidoreductase, gene uxaB (EcHS_A1603), UniProt A8A074, EC 1.1.1.58
  D-altronate + NAD(+) = keto-D-tagaturonate + NADH + H(+) [RHEA:17813]
  Evidence for the pathway: by sequence model
Member: Uronate isomerase, gene uxaC (EcHS_A3275), UniProt A8A4Q0, EC 5.3.1.12
  D-glucuronate = D-fructuronate [RHEA:13049]
  aldehydo-D-galacturonate = keto-D-tagaturonate [RHEA:27702]
  Evidence for the pathway: by sequence model
Member: Mannonate dehydratase, gene uxuA (EcHS_A4548), UniProt A8A847, EC 4.2.1.8
  D-mannonate = 2-dehydro-3-deoxy-D-gluconate + H2O [RHEA:20097]
  Cofactors: Fe(2+), Mn(2+)
  Function: Catalyzes the dehydration of D-mannonate.
  Evidence for the pathway: by sequence model
